Organism: Rhodococcus sp. RHA1
Source: RegPrecise 3
Regulator type: Transcription factor
Regulation mode: repressor
Size: 5 genes in 3 operons
Method: comparative genomics reconstruction; positions are relative to the first gene's start codon

Regulated operons:
- mntH. Site: AAAGTTCGCCATACCTAAATCT at -77 (score 5.2). Genes: mntH (RHA1_ro05067): Manganese transport protein, NRAMP family.
- mntC-mntA-mntB. Site: TGGTTTCGGCAAGCCGAACATT at -60 (score 5.5). Genes: mntC (RHA1_ro07271): Manganese ABC transporter, periplasmic-binding protein; mntA (RHA1_ro07270): Manganese ABC transporter, ATP-binding protein; mntB (RHA1_ro07269): Manganese ABC transporter, inner membrane permease protein.
- sodA. Site: TTTTTTCGGGTGCCCGAACTTT at -189 (score 5.8). Genes: sodA (RHA1_ro04009): Superoxide dismutase [Mn] (EC 1.15.1.1).

Regulon: MntR regulon
Biological process: Manganese homeostasis
Effector: Manganese ion, (Mn2+)
Regulator family: DtxR
Regulator locus tag: RHA1_ro06652
Regulog: MntR - Nocardiaceae
